UDP-N-acetyl-alpha-D-glucosamine biosynthesis in Acidithiobacillus ferrooxidans (strain ATCC 53993 / BNL-5-31) (Leptospirillum ferrooxidans (ATCC 53993))

Class: Nucleotide-sugar biosynthesis

Sub-pathway: N-acetyl-alpha-D-glucosamine 1-phosphate from alpha-D-glucosamine 6-phosphate (route II)
Step 2 of 2: Bifunctional protein GlmU, gene glmU (Lferr_2805), UniProt B5ER40, EC 2.7.7.23, 2.3.1.157
  alpha-D-glucosamine 1-phosphate + acetyl-CoA = N-acetyl-alpha-D-glucosamine 1-phosphate + CoA + H(+) [RHEA:13725]
  N-acetyl-alpha-D-glucosamine 1-phosphate + UTP + H(+) = UDP-N-acetyl-alpha-D-glucosamine + diphosphate [RHEA:13509]
  Cofactors: Mg(2+)
  Location: Cytoplasm
  Evidence for the pathway: by sequence model

Sub-pathway: UDP-N-acetyl-alpha-D-glucosamine from N-acetyl-alpha-D-glucosamine 1-phosphate
Step 1 of 1: Bifunctional protein GlmU, gene glmU (Lferr_2805), UniProt B5ER40, EC 2.7.7.23, 2.3.1.157
  alpha-D-glucosamine 1-phosphate + acetyl-CoA = N-acetyl-alpha-D-glucosamine 1-phosphate + CoA + H(+) [RHEA:13725]
  N-acetyl-alpha-D-glucosamine 1-phosphate + UTP + H(+) = UDP-N-acetyl-alpha-D-glucosamine + diphosphate [RHEA:13509]
  Cofactors: Mg(2+)
  Location: Cytoplasm
  Evidence for the pathway: by sequence model
